Reaction: H(+) [side 1] + ADP [side 1] + D-olivose [side 1] + phosphate [side 1] = ATP [side 1] + D-olivose [side 2] + H2O [side 1]
Mass and charge balanced. Transport between compartments.

The same reaction in each source database:
- ModelSEED: H2O [inside] + ATP [inside] + D-olivose [outside] = ADP [inside] + Phosphate [inside] + H+ [inside] + D-olivose [inside]

Names: monosaccharide-transporting ATPase; 3.6.3.17-RXN.ce.metaexp.CPD-11913_CPD-11913; ATP phosphohydrolase (monosaccharide-importing)
EC numbers: 3.6.3.17 (Transferred entry: 7.5.2.8)
Source identifiers: ModelSEED rxn18387
MetaNetX MNXR174709
